MNXR114394: reaction in the MetaNetX namespace

Reaction: NADH + 5-Chloro-2-hydroxy-p-benzoquinone + H(+) = 5-Chloro-1,2,4-trihydroxybenzene + NAD(+)
Mass and charge balanced.

The same reaction in each source database:
- KEGG R11093: 5-Chloro-2-hydroxy-p-benzoquinone + NADH + H+ <=> 5-Chloro-1,2,4-trihydroxybenzene + NAD+
